# PdxW regulon

Organism: Vibrio vulnificus CMCP6
Source: RegPrecise 3
Regulator type: Transcription factor
Size: 1 genes in 1 operons
Method: comparative genomics reconstruction; positions are relative to the first gene's start codon

Regulated operons:
- pdxO. Site: AATTGGATCTAA-(11)-AATTGGACCTTA-(2)-GCTAGACCAATT at -100 (score 11.8). Genes: pdxO (VV20777): Pyridoxamine 5'-phosphate oxidase-related, FMN-binding.

Biological process: Pyridoxine/pyridoxal homeostasis
Effector: Pyridoxal-5-phosphate
Regulator family: GntR/MocR
Regulator locus tag: VV20776
Regulog: PdxW - Vibrionales
